Organism: Mus musculus
Assembly: Heterodimer

Components:
- Calcr (Calcitonin receptor, UniProt Q60755), 1 copy
- Ramp2 (Receptor activity-modifying protein 2, UniProt Q9WUP0), 1 copy

Ligands: Amylin (Amy, P12968-PRO_0000004113)
Evidence: biological system reconstruction evidence based on inference from background scientific knowledge used in manual assertion (ECO:0005547)

Complex: Amylin receptor 2 complex
Complex Portal accession: CPX-3236
Also called: Amylin receptor AMY2, CALCR/RAMP2; AMY2 complex

A transmembrane, G-protein-coupled signalling receptor complex that serves as receptor for the amylin polypeptides (Amy). Amylin is produced in beta-islet cells of the pancreas. It is implicated in selective inhibition of insulin-stimulated glucose utilization and glycogen deposition in muscle, gastric emptying, gastric acid secretion, postprandial glucagon secretion and food intake and aids weight loss. CALCR only acts as amylin receptor when bound by RAMP proteins. In the absence of RAMP proteins, CALCR functions as calcitonin receptor. Unlike the calcitonin receptor-like receptors (CPX-3149, CPX-3150, CPX-3151), the calcitonin receptor can migrate to the plasma membrane without guidance from RAMP proteins.

Gene Ontology: amylin receptor complex 2 (GO:0150057); adenylate cyclase-activating G-protein coupled receptor signaling pathway (GO:0007189); amylin binding (GO:0097645); amylin receptor 2 signaling pathway (GO:0150060); amylin receptor activity (GO:0097643)